A schematic representation of histidine biosynthetic pathway is given
Insight into gene fusion from molecular dynamics simulation          of fused and un-fused IGPS (Imidazole Glycerol Phosphate Synthetase)                  . Yu Yiting, et al. Bioinformation. 2006;1(3):99-104. PMC1904513, Figure 1

A schematic representation of histidine biosynthetic pathway is given. IGPS (imidazole glycerol phosphate synthase) catalyzes the fifth and sixth step of the histitine biosynthetic pathway in microbes, fungi, and plants. IGPS catalyzes the bifurcation step of the histidine and de novo purine biosynthesis pathways.
